A lipid-related gene of Rattus norvegicus (LIPID MAPS Proteome Database).

Domains: Domain of unknown function DUF1683, C-terminal; Foie gras liver health family 1

The entry described above is Trappc11, trafficking protein particle complex 11 (Rattus norvegicus).